Organism: Homo sapiens
Source: HumanCyc (gene list; steps from MetaCyc)

Reaction steps:
1. H2O + CTP => H+ + CDP + phosphate (EC 3.6.1.15)
   enzyme: CTP triphosphatase, encoded by NTPCR; evidence: experimental, PMID 17291528. Note: The enzyme has nucleoside-triphosphatase activity towards multiple nucleoside triphosphates, removing the terminal phosphate group to produce the corresponding nucleoside diphosphate. It can also hydrolyze nucleoside diphosphates, but with lower efficiency. The enzyme was detected in a screen for proteins involved in tumorigenesis, and was thus named cancer-related nucleoside-triphosphatase [PMID 17291528]. The cDNA was expressed in E. coli and the recombinant protein was purified. The crystal structure was obtained (in complex with ATPγS). In addition, a preliminary biochemical characterization was performed. The enzyme is active with CTP, UTP, TTP, ATP and GTP, in this order. It also has some nucleoside-diphosphatase activity with ADP [PMID 17291528].
2. CDP + a reduced thioredoxin => dCDP + an oxidized thioredoxin + H2O (EC 1.17.4.1)
   enzyme: CDP reductase, encoded by RRM1 + RRM2; cofactors: binuclear non-heme iron cluster; located in cytosol
3. dCDP + H2O => dCMP + phosphate + H+ (EC 3.6.1.6)
4. H+ + dCMP + H2O => ammonium + dUMP (EC 3.5.4.12)
   enzyme: deoxycytidylate deaminase, encoded by DCTD; cofactors: Zn2+; activated by dCTP (allosteric); inhibited by dTTP (allosteric)
5. 5,10-methylenetetrahydrofolate + dUMP => 7,8-dihydrofolate + dTMP (EC 2.1.1.45)
   enzyme: thymidylate synthase, encoded by TYMS; evidence: experimental, PMID 2656695. Note: Thymidylate synthase catalyzes the reaction EC 2.1.1.45 which yields dTMP as a byproduct [PMID 9148948]. Due to its role in the synthesis of dTMP and hence DNA it has become a chemotherapeutic target in the treatment of some cancers. Indeed, high levels of thymidine kinase expression are associated with poor prognosis in certain carcinomas [PMID 11804689]. The enzyme is also found in mitochondria where it plays a role in dTMP synthesis for mitochondrial replication [PMID 21876188].
6. ATP + dTMP => ADP + dTDP (EC 2.7.4.12, 2.7.4.13, 2.7.4.9)
   enzyme: thymidylate kinase, encoded by DTYMK; evidence: experimental, PMID 8024690. Note: Thymidylate kinase catalyzes the phosphorylation of dTMP to dTDP in the presence of ATP and Mg2+ [PMID 8024690]. It is an essential enzyme in maintaining cellular dTTP pools for DNA synthesis. It also plays a role in the synthesis of pyrimidine nucleotide analogs. The human DTYMK gene expressed in yeast lacking endogenous dTMP kinase activity was sufficient to sustain the cell's nuclear mitotic division [PMID 2017365].
7. dTDP + ATP => ADP + dTTP (EC 2.7.4.6)
   enzyme: Nucleoside diphosphate kinase homolog 5, encoded by NME5
   enzyme: Putative nucleoside diphosphate kinase, encoded by O60361
   enzyme: nucleoside diphosphate kinase, encoded by NME4; located in mitochondrion; evidence: experimental, PMID 9098850. Note: Nucleotide diphosphate (NDP) kinases are ubiquitious hexameric enzymes that catalyze the exchange of γ phosphates between nucleoside di and triphosphates. They all have a conserved histidine residue that is transiently phosphorylated during the catalytic reaction [PMID 9099850]. These enzymes play a vital role in maintaining a balance in cellular nucleoside phosphates. NDP kinases are localized to different cellular compartments. This novel enzyme was discovered by screening a human gastric cDNA library. It was found to localize to the mitochondria where it is associated with the mitochondrial membrane [PMID 10799505]. It may play a role in maintaining nucleoside phosphates for proper mitchondrial function.
   enzyme: Nucleoside diphosphate kinase 3, encoded by NME3
   enzyme: Nucleoside diphosphate kinase 6, encoded by NME6
   enzyme: Nucleoside diphosphate kinase 7, encoded by NME7
   enzyme: dTDP kinase, encoded by NME1 + NME2; evidence: experimental, PMID 9924799. Note: The eukaryotic nucleoside diphosphate kinase is a hexamer composed of any combination of nucleoside diphosphate kinase A and nucleoside diphosphate kinase B subunits (most prokaryotes have a tetrameric enzyme). The subunits are encoded by the HS00300 and HS04463 genes, respectively, both of which are located on chromosome 17 [PMID 1988104, 8406509, 7685630, 8270257]. The enzyme is expressed ubiquitously [PMID 11998956]. The enzyme is multifunctional, and catalyzes the following biochemical reactions [PMID 12009894]: (1) Phosphotransferring activity from mainly ATP to cognate NDPs generating nucleoside triphosphates (NTPs). (2) Autophosphorylation activity from ATP and GTP. (3) Protein kinase (phosphotransferring) activity phosphorylating proteins such as myelin basic protein. Both subunits have been cloned, expressed in E. coli, and purified to homogeneity [PMID 9488696]. nucleoside diphosphate kinase A has been crystallized [PMID 11835509]. While NDP kinase can function to provide NTPs as a housekeeping enzyme, it also has some other functions. NDK-A and -B were shown to be identical to the tumor suppressor proteins nm23-H1 and nm23-H2, respectively. The proteins have been demonstrated to be powerful metastasis suppressors [PMID 2509941, 7916650, 9513729, 11776896, 11319942, 11918081]. In addition, the proteins may play a role in signal transduction [PMID 12848342, 12848341]. The enzyme has been found as a key molecule in breast tumor angiogenesis [PMID 18851697]. Mutations in the genes were linked to several types of tumors [PMID 2015608, 11960382, 12452062, 12174914, 12405283, 12137595].
8. dCDP + ATP => ADP + dCTP (EC 2.7.4.6)
   enzyme: Nucleoside diphosphate kinase 3, encoded by NME3
   enzyme: dCDP kinase, encoded by NME1 + NME2; evidence: experimental, PMID 9924799. Note: The eukaryotic nucleoside diphosphate kinase is a hexamer composed of any combination of nucleoside diphosphate kinase A and nucleoside diphosphate kinase B subunits (most prokaryotes have a tetrameric enzyme). The subunits are encoded by the HS00300 and HS04463 genes, respectively, both of which are located on chromosome 17 [PMID 1988104, 8406509, 7685630, 8270257]. The enzyme is expressed ubiquitously [PMID 11998956]. The enzyme is multifunctional, and catalyzes the following biochemical reactions [PMID 12009894]: (1) Phosphotransferring activity from mainly ATP to cognate NDPs generating nucleoside triphosphates (NTPs). (2) Autophosphorylation activity from ATP and GTP. (3) Protein kinase (phosphotransferring) activity phosphorylating proteins such as myelin basic protein. Both subunits have been cloned, expressed in E. coli, and purified to homogeneity [PMID 9488696]. nucleoside diphosphate kinase A has been crystallized [PMID 11835509]. While NDP kinase can function to provide NTPs as a housekeeping enzyme, it also has some other functions. NDK-A and -B were shown to be identical to the tumor suppressor proteins nm23-H1 and nm23-H2, respectively. The proteins have been demonstrated to be powerful metastasis suppressors [PMID 2509941, 7916650, 9513729, 11776896, 11319942, 11918081]. In addition, the proteins may play a role in signal transduction [PMID 12848342, 12848341]. The enzyme has been found as a key molecule in breast tumor angiogenesis [PMID 18851697]. Mutations in the genes were linked to several types of tumors [PMID 2015608, 11960382, 12452062, 12174914, 12405283, 12137595].
   enzyme: nucleoside diphosphate kinase, encoded by NME4; located in mitochondrion; evidence: experimental, PMID 9099850. Note: Nucleotide diphosphate (NDP) kinases are ubiquitious hexameric enzymes that catalyze the exchange of γ phosphates between nucleoside di and triphosphates. They all have a conserved histidine residue that is transiently phosphorylated during the catalytic reaction [PMID 9099850]. These enzymes play a vital role in maintaining a balance in cellular nucleoside phosphates. NDP kinases are localized to different cellular compartments. This novel enzyme was discovered by screening a human gastric cDNA library. It was found to localize to the mitochondria where it is associated with the mitochondrial membrane [PMID 10799505]. It may play a role in maintaining nucleoside phosphates for proper mitchondrial function.
   enzyme: Nucleoside diphosphate kinase homolog 5, encoded by NME5
   enzyme: Nucleoside diphosphate kinase 6, encoded by NME6
   enzyme: Putative nucleoside diphosphate kinase, encoded by O60361
   enzyme: Nucleoside diphosphate kinase 7, encoded by NME7
   follows step 2

Genes (19): NTPCR, RRM1, RRM2, DCTD, TYMS, DTYMK, NME5, O60361, NME4, NME3, NME6, NME7, NME1, NME2, CANT1, ENTPD4, ENTPD5, ENTPD6, RRM2B

The pathway described above is: pyrimidine deoxyribonucleotides biosynthesis from CTP

Identifier: PWY-7210
Pathway class: Metabolic Clusters; Pyrimidine Nucleotide Salvage
Expected taxonomic range: Fungi; Metazoa; Bacillota; Actinobacteria
Key reactions: deoxycytidylate deaminase
